# K(ATP) macromolecular complex (Kir6.2, Pkm2, Gapdh, Tpi1)

Organism: Rattus norvegicus
Source: CORUM
Cell line: heart muscle
Purification: coimmunoprecipitation; two hybrid array; fluorescence microscopy
Reference: PMID 16170200

The authors provide evidence that the activity of the identified three glycolytic enzymes regulate channel activity, presumably by altering the ATP levels in the microenvironment of the K(ATP) channel protein complex.

Subunits (4):
- Gapdh (glyceraldehyde-3-phosphate dehydrogenase): Glyceraldehyde-3-phosphate dehydrogenase
- Kcnj11 (potassium inwardly-rectifying channel, subfamily J, member 11): ATP-sensitive inward rectifier potassium channel 11
- Pkm (pyruvate kinase M1/2): Pyruvate kinase PKM
- Tpi1 (triosephosphate isomerase 1): Triosephosphate isomerase

Functions: cation transport; ion channel activity; plasma membrane
